Organism: Homo sapiens

Receptors in cell-cell communication lists:
FCGR2A (Low affinity immunoglobulin gamma Fc region receptor II-a): listed by CellTalkDB, LRdb; PMID 9632805
EPOR (Erythropoietin receptor): listed by Cellinker (via LIANA)
LAT (Linker for activation of T-cells family member 1): listed by CellTalkDB; PMID 16938345

Ligand: SYK
Protein name: Tyrosine-protein kinase SYK